# (10E,12Z)-Hexadeca-10,12-dienoyl-CoA
KEGG compound C20999

Properties
Formula: C37H62N7O17P3S
Exact mass: 1001.3136
Mol weight: 1001.91

Reactions
(11Z)-Hexadec-11-enoyl-CoA + Reduced acceptor + Oxygen <=> (10E,12Z)-Hexadeca-10,12-dienoyl-CoA + Acceptor + 2 H2O (R11004, EC 1.14.19.15)

Cross-references
PubChem: 254741457
